Ppp1r1a (MGI:MGI:1889595)
Organism: Mus musculus
Type: Gene Ontology causal activity model

Annotated activities:
- Ppp1r1a has protein binding; input Ppp1ca; occurs in heart [PMID 14966518]